Ortholog: mitogen-activated protein kinase kinase 9
KEGG ortholog K20604
Symbol: MKK9
EC: 2.7.12.2

[Pathways]
  MAPK signaling pathway - plant (map04016)

[Functional classification]
  KEGG Orthology (KO) > Brite Hierarchies > Protein families: metabolism > Protein kinases
  Enzymes > 2. Transferases > 2.7  Transferring phosphorus-containing groups > 2.7.12  Dual-specificity kinases (those acting on Ser/Thr and Tyr residues) > 2.7.12.2  mitogen-activated protein kinase kinase
  Protein kinases > Serine/threonine kinases: STE group > STE7 family

[Genes in model organisms]
  Arabidopsis thaliana (thale cress): MKK9
  Oryza sativa japonica (Japanese rice): 107277074, 136355755, 4332115

[Cross-references]
  GO: 0004708

[References]
  Xu J et al. Activation of MAPK kinase 9 induces ethylene and camalexin biosynthesis and enhances sensitivity to salt stress in Arabidopsis. J Biol Chem 283:26996-7006 (2008) PMID:18693252
